Glycerophospholipid metabolism in Francisella tularensis subsp. mediasiatica (strain FSC147)

Class: Membrane lipid metabolism

Member: Glycerol-3-phosphate dehydrogenase [NAD(P)+], gene gpsA (FTM_0460), UniProt B2SF49, EC 1.1.1.94
  dihydroxyacetone phosphate + NADH + H(+) => sn-glycerol 3-phosphate + NAD(+) [RHEA:11092]
  dihydroxyacetone phosphate + NADPH + H(+) => sn-glycerol 3-phosphate + NADP(+) [RHEA:11096]
  Location: Cytoplasm
  Function: Catalyzes the reduction of the glycolytic intermediate dihydroxyacetone phosphate (DHAP) to sn-glycerol 3-phosphate (G3P), the key precursor for phospholipid synthesis.
  Evidence for the pathway: by sequence model
